Re-purposing of curcumin as an anti-metastatic agent for the treatment of epithelial ovarian cancer: in vitro model using cancer stem cell enriched ovarian cancer spheroids
Re-purposing of curcumin as an anti-metastatic agent for the treatment of epithelial ovarian cancer: in vitro model using cancer stem cell enriched ovarian cancer spheroids. Misi He, et al. Oncotarget. 2016 Dec 27;7(52):86374-86387. PMC5349920, F8

Curcumin inhibits the activities of Akt/mTOR, ERK1/1, leading to induction of autophagy, while ROS production is rendered by curcumin, resulting in activation of apoptotic signaling []. Taken together, curcumin exerts inhibition of ovarian cancer cell proliferation. Curcumin reduces the stemness of ovarian cancer cells through downregulation of Wnt/β-catenin [], Sonic Hedgehog [] and Notch pathways []. Curcumin inhibits the adhesion and invasion of ovarian cancer cells to peritoneal mesothelial lines via inhibition of NFκβ signaling activation []. Akt (pathway): a serine/threonine kinase involving cell survival and growth; ROS/RNS: Reactive Oxygen Species and Reactive Nitrogen Species; Wnt/β-catenin: a group of signal transduction pathways associated with tumour development; NFκβ: nuclear factor κ beta.

Automatic matches of the figure's words to Homo sapiens gene names (unchecked): SHH, MAPK3, NOTCH4, NFKB1, RELA, NFKB2, IHH, DHH, WNT8B, WNT10B, REL, WNT10A, WNT16, WNT4, WNT11, WNT1, WNT2, WNT3, WNT9B, MTOR, WNT8A, AKT3, AKT1, AKT2, MAPK1, WNT2B, WNT9A, RELB, WNT5B, WNT3A, WNT7B, NOTCH1, WNT6, WNT7A, NOTCH2, NOTCH3, WNT5A
